Anaerobic nitric oxide reductase flavorubredoxin (norV, b2710, UniProt Q46877); also called FlRd, FlavoRb

Organism: Escherichia coli K-12 MG1655
Location: Cytoplasm
General function: Involved in iron ion binding
Specific function: Anaerobic nitric oxide reductase; uses NADH to detoxify nitric oxide (NO), protecting several 4Fe-4S NO-sensitive enzymes. Has at least 2 reductase partners, only one of which (NorW, flavorubredoxin reductase) has been identified. NO probably binds to the di-iron center; electrons enter from the reductase at rubredoxin and are transferred sequentially to the FMN center and the di-iron center. Also able to function as an aerobic oxygen reductase

Metabolites:
Hydrogen ion; NAD; NADH; Nitric oxide; Nitrous oxide; Water

Gene Ontology:
Function: binding; catalytic activity; cation binding; electron carrier activity; FMN binding; hydrolase activity; ion binding; metal ion binding; nucleotide binding; oxidoreductase activity

References:
PMID 9278503, PMID 12586421, PMID 12529359, PMID 11751865, PMID 12101220, PMID 11123953, PMID 16738553, PMID 9660187